A compound

[Properties]
  Formula: C7H16FO2P
  Exact mass: 182.0872
  Mol weight: 182.17

Name of this compound: Soman
KEGG compound C07494

[Cross-references]
  CAS: 96-64-0
  PubChem: 9697
  ChEBI: 9195
  J-GLOBAL: J4.722H
